Possible Homo sapiens genes, matched automatically to the figure's text: DEPTOR, BID, FLCN, PTEN, TH, RICTOR, SKI

Caption: Detection of the mTOR signaling pathway via the KEGG PATHWAY database
Paper: Bioinformatics Approach to mTOR Signaling Pathway-Associated Genes and Cancer Etiopathogenesis. Kursat Ozdilli, et al. Genes (Basel). 2025 Nov;16(11). PMC12652958, F3
Pathway figure: Bioinformatics Approach to mTOR Signaling Pathway-Associated Genes and Cancer Etiopathogenesis
